Organism: Arabidopsis thaliana
Source: AraCyc PMN 17

Reaction steps:
1. glutathione + RX => a glutathione-S-conjugate + HX (EC 2.5.1.18)
   enzyme: glutathione transferase, encoded by AT5G62480, AT2G29460, AT3G09270, AT1G27140, AT4G02520, AT5G44990, AT1G02940, AT2G02930, AT2G29440, AT3G43800, AT5G02780, AT2G29420, AT5G41220, AT3G47680, ATGSTF1, AT5G41240, AT2G29470, AT1G69930, AT1G27130, AT1G78340, AT1G10360, GSTU26 (AT1G17190), AT1G78360, AT1G78320, AT1G59670, AT5G02790, AT1G17180, AT1G49860, AT1G02920, AT2G47730, AT1G77290, AT1G74590, AT4G10230, AT1G14620, AT2G30870, AT2G29490, AT1G10370, AT1G59700, AT1G78370, AT1G19550, AT3G62760, AT5G41210, AT1G69920, AT5G52547, AT2G02380, AT1G02950, AT3G55040, AT2G29450, AT3G03190, AT1G02930, AT1G53680, AT1G24380, AT2G29480, AT1G66235, AT5G17220
   enzyme: Glutathione S-transferase DHAR1, mitochondrial, encoded by AT1G19570
   enzyme: glutathione S-transferase, encoded by GSTU24 (AT1G17170), GSTU19 (AT1G78380), AT2G47730
   enzyme: maleylacetoacetate isomerase, encoded by AT2G02390; located in cytosol; evidence: PMID 22980205. Note: This was originally predicted to be a zeta class glutathione transferase [PMID 22980205].
   enzyme: Glutathione S-transferase DHAR3, chloroplastic, encoded by AT5G16710
   enzyme: Glutathione S-transferase F9, encoded by GSTF9 (AT2G30860)
   enzyme: Glutathione S-transferase DHAR2, encoded by AT1G75270
2. a glutathione-S-conjugate [in] + ATP [in] + H2O [in] => a glutathione-S-conjugate [out] + ADP [in] + phosphate [in] + H+ [in] (EC 7.6.2.3)
   enzyme: ABC-type glutathione-S-conjugate transporter, encoded by AT1G53270, AT3G25620, AT1G51460, AT2G13610, AT5G19410, AT3G55090, AT3G53480, AT3G55100, AT1G15520, AT2G37360, AT3G55110, AT2G28070, AT4G15230, AT2G39350, AT1G17840, AT4G15215, AT1G51500, AT5G13580, AT3G52310, AT5G52860, AT3G13220, AT1G66950, AT5G06530
   enzyme: ABC transporter C family member 1, encoded by AT1G30400
3. a glutathione-S-conjugate + H2O => an (L-cysteinylglycine)-S-conjugate + L-glutamate (EC 3.4.19.13)
   enzyme: glutathione gamma-glutamate hydrolase, encoded by AT2G23970, AT2G23960, AT4G30550
   enzyme: Glutathione hydrolase 2, encoded by AT4G39650; evidence: PMID 17316175. Note: The cDNA (GGT1) encoding γ-glutamyltransferase (syn. γ-glutamyl transpeptidase, EC 2.3.2.2) was identified in Arabidopsis thaliana and its physiological role and impact investigated by means of knock-out mutants. The protein is considered a key enzyme involved in the degradation of glutathione cleaving the γ-peptide bond between glutamate and cysteine. It has been proposed that GGT2 may be involved in the γ-glutamyl cycle and the formation of γ-glutamyl amino acids. In contrast to GGT1 GGT2 is only expressed in special tissues and is limited to the apoplastic portion of developing siliques [PMID 17316175].
   enzyme: gamma-glutamyltransferase, encoded by AT1G69820. Note: The gene encoding this putative protein is likely to be a pseudogene [PMID 17316175, 17316176]. So, although this putative protein does have predicted gamma-glutamyltranspeptidase domains (IPR00010), it may not be transcribed or it may not be functional [PMID 17316175, 17316176].
   enzyme: Gamma-glutamyl peptidase 1, encoded by AT4G30530; evidence: PMID 19483696. Note: The Arabidopsis gamma-glutamyl peptidase GGP1 (At4G30530) was expressed in E. coli. The recombinant protein was purified. In vitro assay proved enzyme activity with the glutathione-conjugate substrate. In planta, GGP1 is highly co-expressed with the other glucosinolate biosynthetic genes CYP83B1 and SUR1.
   enzyme: γ-glutamyl transpeptidase, encoded by AT4G29210; located in vacuole; evidence: PMID 17316176, 18768907. Note: The cDNA (GGT4) encoding γ-glutamyltransferase (syn. γ-glutamyl transpeptidase, EC 2.3.2.2) was identified and its physiological role and impact investigated in Arabidopsis thaliana. The protein is considered a key enzyme involved in the degradation of glutathione cleaving the γ-peptide bond between glutamate and cysteine. Although seemingly expressed throughout the plant it has its highest activity in roots. It has been proposed that GGT4 may contribute to xenobiotics metabolism by processing the sequestration and further metabolism of glutathione conjugates. GGT4 is specifically expressed in vacuoles which distinguished it from the apoplastic GGT1 and GGT2 [PMID 17316176]. Please note: This gene / enzyme was originally referred to as GGT3 in [PMID 17316176], however, the authors later called it GGT4 [PMID 18768907], in keeping with the nomeclature used in [PMID 17545509, 17561001].
   enzyme: Glutathione hydrolase 1, encoded by AT4G39640; evidence: PMID 17316175. Note: The cDNA (GGT1) encoding γ-glutamyltransferase (syn. γ-glutamyl transpeptidase, EC 2.3.2.2) was identified in Arabidopsis thaliana and its physiological role and impact investigated by means of knock-out mutants. The protein is considered a key enzyme involved in the degradation of glutathione cleaving the gamma-peptide bond between glutamate and cysteine. It also mitigates oxidative stress by metabolizing oxidized glutathione (GSSG) in the apoplast. GGT1 is expressed in the whole plant but strongest in leaves. It has been found in the extracellular space bound to cell wall and plasma membrane, predominantly located in vascular tissues such as the phloem [PMID 17316175].
4. an (L-cysteinylglycine)-S-conjugate + H2O => an L-cysteine-S-conjugate + glycine (EC 3.4.13.23)
   no enzyme is linked to this step in the database
5. an L-cysteine-S-conjugate + H2O => a thiol + pyruvate + ammonium (EC 4.4.1.13)
   enzyme: cysteine-S-conjugate β-lyase, encoded by AT3G57050; inhibited by (2S,3E)-2-amino-4-(2-aminoethoxy)but-3-enoate
   enzyme: Cystine lyase CORI3, encoded by AT4G23600; evidence: PMID 12525491, 11351099, 11572481. Note: CORI3 has cystine-lyase activity based on in vitro assays using purified recombinant enzyme. However, this purified enzyme does not show any transaminase/aminotransferase activity using tyrosine, aspartate, alanine, or tryptophan together with 2-oxoglutarate as a substrate [PMID 12525491]. CORI3 transcript levels rise in response to salt [PMID 11351099] and jasmonic acid applications [PMID 11572481].
   enzyme: cysteine-S-conjugate C-S lyase, gene not recorded; evidence: PMID 18522943. Note: Conversion of a xenobiotic (fenclorim) cysteine-S-conjugate to its corresponding S-methylated xenobiotic was detected in extracts from Arabidopsis cell suspension culture in a protein-dependent manner, in the presence of SAM. No thiol intermediate was detected suggesting that the C-S lyase and methyltransferase must act in a closely coordinated manner in the conversion. The combined enzyme activities were greatly enhanced in cells treated with fenclorim [PMID 18522943]. No gene has been identified for either of the enzyme activity.
   enzyme: S-alkyl-thiohydroximate lyase SUR1, encoded by AT2G20610; evidence: PMID 14871316. Note: Three lines of evidence were shown to indicate SUR1 is a C-S lyase in glucosinolate biosynthesis: 1) in vivo feeding experiment to the SUR1 mutant plant with p-hydroxyphenylacetaldoxime accumulated the expected C-S lyase substrate S-(p-hydroxyphenylacetohydroximoyl)-L-cysteine; 2) the SUR1 mutant accumulates much less of all glucosinolates measured, compared with the wild type plants, including methionine-, tryptophan- and phenylalanine-derived glucosinolates. It indicates that SUR1 is involved in the C-S lyase step for all glucosinolate biosynthesis; 3) the enzyme activity was further confirmed with the recombinant protein in E. coli, with a commonly used C-S lyase substrate djenkolic acid.
6. S-adenosyl-L-methionine + a thiol => S-adenosyl-L-homocysteine + a methyl thioether + H+ (EC 2.1.1.9)
   enzyme: thiol S-methyltransferase, encoded by AT2G43910, AT1G69520, AT1G69523, AT3G01660, AT1G69526
   enzyme: thiol S-methyltransferase, gene not recorded; evidence: PMID 18522943. Note: Conversion of a xenobiotic (fenclorim) cysteine-S-conjugate to its corresponding S-methylated xenobiotic was detected in extracts from Arabidopsis cell suspension culture in a protein-dependent manner, in the presence of SAM. No thiol intermediate was detected suggesting that the C-S lyase and methyltransferase must act in a closely coordinated manner in the conversion. The combined enzyme activities were greatly enhanced in cells treated with fenclorim [PMID 18522943]. No gene has been identified for either of the enzyme activity.
7. a glutathione-S-conjugate + H2O => a [γ-glutamyl-L-cysteine]-S-conjugate + glycine (EC 3.4.17.25)
   enzyme: glutathione S-conjugate carboxypeptidase, encoded by AT5G44070; activated by Cd2+. Note: Heterologous expression and in vitro analysis of the Arabidopsis phytochelatin synthase (PCS1) indicated that it has dual functions, formation of phytochelatins and degradation of glutathione-S-conjugates (GS-conjugates). The former role is the result of γ-glutamylcysteine transpeptidation onto glutathione or isoglutathiones, the catalytic role reflects transpeptidation of S-glutamylcysteinyl-adducts onto water. The catalytic conversion was shown efficiently reduced by increasing glutathione concentrations. Under comparable assay conditions, the catalytic role was two times more efficient than the phytochelatin synthesis role. Several GS-conjugates were metabolized by the Arabidopsis PCS1, including bimane-GS, benzyl-GS, nitrobenzyl-GS, and phenylbenzyl-GS.
   follows step 1
8. a [γ-glutamyl-L-cysteine]-S-conjugate + H2O => an L-cysteine-S-conjugate + L-glutamate (EC 3.4.13)
   no enzyme is linked to this step in the database
9. an L-cysteine-S-conjugate + malonyl-CoA => an N-malonyl-L-cysteine-S-conjugate + coenzyme A + H+ (EC 2.3.1)
   enzyme: cysteine-S-conjugate N-malonyl transferase, gene not recorded
   follows step 4

Genes (104): GSTU9, GSTU4, GSTU8, DHAR1, GSTU14, GSTF2, AT5G44990, GSTF5, GSTF3, GSTU6, GSTU24, GSTU27, GSTL1, GSTU7, GSTU19, GSTT3, AT3G47680, ATGSTF1, GSTZ1, GSTT2, GSTU3, GSTU11, GSTU13, DHAR3, GSTU22, GSTU18, GSTU26, GSTU21, GSTU23, GSTU15, GSTL3, GSTU25, GSTF14, GSTF7, GSTF8, AT1G77290, GSTU10, AT4G10230, DECOY, GSTF9, GSTF10, GSTU1, ERD9, GSTU16, GSTU20, AT1G19550, ATGSTF13, GSTT1, GSTU12, AT5G52547, GSTZ2, GSTF4, GSTL2, GSTU5, GSTF11, GSTF6, GSTU28, AT1G24380, GSTU2, DHAR2, AT1G66235, GSTF12, ABCG10, ABCG21, ABCG13, ABCG5, ABCG23, ABCG16, ABCG37, ABCG17, ABCG40, ABCG2, ABCG18, ABCG3, ABCC1, ABCG30, ABCG1, ABCG11, ABCG41, ABCG12, ABCG6, ABCG27, ABCG8, ABCG26, ABCG39, ABCG22, AT2G23970, GGT2, AT2G23960, GGT3, GGP1, GGP3, GGT4, GGT1, CBL, CORI3, SUR1, HOL1, AT1G69520, AT1G69523, AT3G01660, AT1G69526, CAD1, AT1G65820

The pathway described above is: glutathione-mediated detoxification II

Identifier: PWY-6842
Pathway class: Detoxification
References: PMID 18522943, 17561001, 19897216

Summary:
Supporting evidence for this pathway in Arabidopsis thaliana col: Enzyme(s) that catalyzes one or more of the key reactions in this pathway were predicted in Arabidopsis thaliana col. Summary from MetaCyc: Glutathion plays an important role in cellular redox control and detoxification of heavy metals, electrophilic xenobiotics, and toxic side products of normal metabolism. The detoxification process starts with the formation of glutathione-S-conjugates in the cytosol, which is catalyzed by EC 2.5.1.18. The subsequent degradation of these conjugates may occur in either the cytosol or the vacuole. In Arabidopsis thaliana, the degradation routes are different in the two subcellular locations. In the vacuole, the initial step is catalyzed by EC 3.4.19.13, which removes the N-terminal glutamate residue, similar to the pathway found in animals [PMID 17561001]. In the cytosol, however, the process starts with removal of the C-terminal glycine by EC 3.4.17.25 [PMID 12620355, 18522943], a process that has not been been reported from animals. The identity of the dipeptidase(s) that act next to remove the γ-glutamyl residue has not been reported, although this activity may be catalyzed by EC 3.4.19.13. A similar forked pathway has also been reported from the yeast Saccharomyces cerevisiae, although both routes appear to be associated with the vacuole. Following conjugation to glutathione, the xenobiotic is exported to the vacuole, where either the glycine residue is removed by the vacuolar serine carboxypeptidases carboxypeptidase C (G3O-29093) and carboxypeptidase Y (YMR297W), or is catabolized by the action of the vacuole-membrane-bound γ-glutamyltransferase encoded by the YLR299W gene [PMID 19897216]. A yeast triple mutant, lacking functional G3O-29093, YMR297W, and YLR299W, completely lost the ability to metabolize (glutathion-S-yl)-bimane. The expression of the Arabidopsis phytochelatin synthase AT5G44070 in the triple knockout mutant could restore this ability, resulted in the turnover of (glutathion-S-yl)-bimane to (γ-glutamylcysteine-S-yl)-bimane, as observed in plants [PMID 19897216]. Both routes lead to a common intermediate, L-cysteine-S-conjugate. Less is known about further degradation of this intermediate. In animals Cys-S-conjugates are acetylated by EC 2.3.1.80, to form N-acetyl-Cys-S-conjugates, known as mercapturates. However, this activity has not been detected in plants. Instead, plants appear to catalyze the malonylation of the Cys-S-conjugates [PMID 18522943]. Although no genes have been correlated with this activity yet, potential candidates include a group of largely uncharacterized malonyltransferases that have been reported. A second, minor, route for L-cysteine-S-conjugate degradation has been described from Arabidopsis cell culture. A small portion of the Cys-S-conjugates was converted to thiols by EC 4.4.1.13, followed by the action of an unknown methyltransferase to form methyl thiolethers [PMID 18522943].
